A drug group

Class
* Hypolipidemic agent
* DG01946  Hypolipidemic agent

The drug group described above: PPAR alpha agonist
KEGG drug group DG01733

Members
* Fibrate
* DG00358  Clofibrate
* D00279  Clofibrate (JP18/USP/INN)  <JP>
* D01208  Aluminum clofibrate (JAN/INN)
* D07724  Magnesium clofibrate (INN)
* D01366  Bezafibrate (JP18/USAN/INN)  <JP>
* D00334  Gemfibrozil (JAN/USP/INN)  <US>
* DG01548  Fenofibrate
* D00565  Fenofibrate (JP18/USP/INN)  <JP/US>
* D08890  Choline fenofibrate (USAN/INN)  <US>
* D01212  Simfibrate (JAN/INN)
* D07186  Ronifibrate (INN)
* D03521  Ciprofibrate (USAN/INN)
* D07187  Etofibrate (INN)
* D07188  Clofibride (INN)
* D10711  Pemafibrate (JAN)  <JP>
* D01300  Clinofibrate (JP18/INN)
* D06102  Theofibrate (USAN); Etofylline clofibrate (INN)
* D07529  Binifibrate (INN)
* D04411  Halofenate (USAN/INN)
* D04736  Lifibrate (USAN/INN)
* D04737  Lifibrol (USAN/INN)
* D05102  Nafenopin (USAN/INN)
* D06133  Tibric acid (USAN/INN)
* D06209  Treloxinate (USAN/INN)
* D07723  Clofibric acid (INN)
